MNXR156161: reaction in the MetaNetX namespace

Reaction: Gamma glutamyl-hercynylcysteine sulfoxide (MNXM1093050) + FADH2 (MNXM1105762) = Hercynylcysteine sulfoxide (MNXM1093156) + FAD (MNXM1364149) + L-glutamate (MNXM741173)
Not balanced or not checked.
Compounds:
- Gamma glutamyl-hercynylcysteine sulfoxide (MNXM1093050; biggM:gluhercyso)
- FADH2 (MNXM1105762; chebi:58307), C27H33N9O15P2, charge -2, SMILES CC1=CC2=C(C=C1C)N(C[C@H](O)[C@H](O)[C@H](O)COP(=O)([O-])OP(=O)([O-])OC[C@H]1O[C@@H](N3C=NC4=C3N=CN=C4N)[C@H](O)[C@@H]1O)C1=C(N2)C(=O)NC(=O)N1
- Hercynylcysteine sulfoxide (MNXM1093156; biggM:hercyso)
- FAD (MNXM1364149; chebi:57692), C27H33N9O15P2, charge 0, SMILES CC1=CC2=C(C=C1C)N(C[C@H](O)[C@H](O)[C@H](O)COP(=O)(O)OP(=O)(O)OC[C@H]1O[C@@H](N3C=NC4=C3N=CN=C4N)[C@H](O)[C@@H]1O)C1=NC(=O)NC(=O)C1=N2
- L-glutamate (MNXM741173; chebi:29985), C5H8NO4, charge -1, SMILES [NH3+][C@@H](CCC(=O)[O-])C(=O)[O-]

The same reaction in each source database:
- BiGG EGTC: Flavin adenine dinucleotide oxidized + L-Glutamate + Hercynylcysteine sulfoxide = Flavin adenine dinucleotide reduced + Gamma glutamyl-hercynylcysteine sulfoxide
